# GalR regulon

Organism: Thermotoga maritima MSB8
Source: RegPrecise 3
Regulator type: Transcription factor
Regulation mode: repressor
Size: 15 genes in 2 operons
Method: comparative genomics reconstruction; positions are relative to the first gene's start codon

Regulated operons:
Operon ganE-ganF-ganG-ganA-galR
  Site: ACGGTAACGTTTACGT at -51 (score 5.6)
  ganE (TM1204): Galactose oligosaccharide ABC transporter, substrate binding periplasmic protein
  ganF (TM1203): Galactose oligosaccharide ABC transporter, permease protein
  ganG (TM1202): Galactose oligosaccharide ABC transporter, permease protein
  ganA (TM1201): Arabinogalactan endo-1,4-beta-galactosidase (EC 3.2.1.89)
  galR (TM1200): Predicted regulator of galactoside utilization, LacI family
Operon ltpE-ltpF-ltpG-ltpK-lacA-ltpL-lacZ-galA-galT-galK
  Site: ACGTGAACGTTCACGG at -53 (score 5.4)
  ltpE (TM1199): Predicted galactoside ABC transporter, sugar-binding protein
  ltpF (TM1198): Predicted galactoside ABC transporter, permease protein 1
  ltpG (TM1197): Predicted galactoside ABC transporter, permease protein 2
  ltpK (TM1196): Predicted galactoside ABC transporter, ATP-binding protein 1
  lacA (TM1195): Beta-galactosidase (EC 3.2.1.23), LacA family
  ltpL (TM1194): Predicted galactoside ABC transporter, ATP-binding protein 2
  lacZ (TM1193): Beta-galactosidase (EC 3.2.1.23), LacZ family
  galA (TM1192): Alpha-galactosidase (EC 3.2.1.22)
  galT (TM1191): Galactose-1-phosphate uridylyltransferase (EC 2.7.7.10)
  galK (TM1190): Galactokinase (EC 2.7.1.6)

Biological process: Galactosides utilization
Effector: Galactose
Regulator family: LacI
Regulator locus tag: TM1200
Regulog: GalR - Thermotogales
